Pathway: L-arginine biosynthesis
Organism: Escherichia coli O1:K1 / APEC

Class: Amino-acid biosynthesis

Regulator: Arginine repressor, gene argR (Ecok1_32260), UniProt A1AGD0
  Location: Cytoplasm
  Function: Regulates arginine biosynthesis genes.

Sub-pathway: L-arginine from L-ornithine and carbamoyl phosphate
Step 2 of 3: Argininosuccinate synthase, gene argG (Ecok1_31720), UniProt A1AG76, EC 6.3.4.5
  L-citrulline + L-aspartate + ATP = 2-(N(omega)-L-arginino)succinate + AMP + diphosphate + H(+) [RHEA:10932]
  Location: Cytoplasm
  Evidence for the pathway: by sequence model
Step 3 of 3: Argininosuccinate lyase, gene argH (Ecok1_39340), UniProt A1AID8, EC 4.3.2.1
  2-(N(omega)-L-arginino)succinate = fumarate + L-arginine [RHEA:24020]
  Location: Cytoplasm
  Evidence for the pathway: by sequence model

Sub-pathway: N(2)-acetyl-L-ornithine from L-glutamate
Step 2 of 4: Acetylglutamate kinase, gene argB (Ecok1_39330), UniProt A1AID7, EC 2.7.2.8
  N-acetyl-L-glutamate + ATP = N-acetyl-L-glutamyl 5-phosphate + ADP [RHEA:14629]
  Location: Cytoplasm
  Evidence for the pathway: by sequence model
